EC 2.1.1.113: site-specific DNA-methyltransferase (cytosine-N4-specific) (BRENDA)
Reaction: S-adenosyl-L-methionine + DNA cytosine = S-adenosyl-L-homocysteine + DNA N4-methylcytosine
Class: Transferases > Transferring one-carbon groups > Methyltransferases
Synonyms: BamHI [cytosine-N4] MTase, cytosine-N5-methyltransferase, DNA-(N4-cytosine)-methyltransferase, DNA[cytosine-N4]methyltransferase, M.AatII, M.AvaI, M.BalI, M.BcnIA, M.BcnIB, M.BglII, M.BsoBI, M.BstNI, M.CbeI, M.CsyAIP, M.CsyBIP, M.EsaBC1I, M.EsaBC2I, M.EsaLHCI, M.Hpy99ORF244P, M.Hpy99ORF248P, M.Hpy99ORF629P, M.HpyAIIP, M.HpyAXIIBP, M.MjaIP, M.MjaV, M.MthZI, M.MwoI, M.NcoI, M.NgoMXV, M.Pac25I, M.PhiGIP, M.PhiHII, M.PhoIIIP, M.PspGI, M.PvuII, M.RsaI, M.SapIA, M.SapIB, M.ScaI, M.SfiI, M.SmaI, M.StyCIP, M.XcyI, M.XmaI, M.XveII protein, M2.MboII, M2.NcuI, m4C-forming Mtase, m4C-MTase, modification methylase, More, N4-cytosine methyltransferase, N4-cytosine MTase, N4-methyltransferase, N4mC MTase, restriction-modification system, SuaI

Klimasauskas, S.; Timinskas, A.; Menkevicius, S.; Butkiene, D.; Butkus, V.; Janulaitis, A. Sequence motifs characteristic of DNA[cytosine-N4]methyltransferases: similarity to adenine and cytosine-C5 DNA-methylases (1989), Nucleic Acids Res., 17, 9823-9832.
Organisms: Citrobacter freundii, Citrobacter freundii RFL9, Kocuria varians, Kocuria varians RFL19
Protein: enzyme M.Cfr9I [Citrobacter freundii, Citrobacter freundii RFL9]; enzyme MvaI [Kocuria varians, Kocuria varians RFL19]
Substrates and products: S-adenosyl-L-methionine + [DNA]-cytosine -> S-adenosyl-L-homocysteine + [DNA]-N4-methylcytosine [Kocuria varians, Citrobacter freundii, Citrobacter freundii RFL9, Kocuria varians RFL19]

Roberts, R.J.; Macelis, D. Restriction enzymes and their isoschizomers (1992), Nucleic Acids Res., 20, 2167-2180.
Organisms: Bacteria
Substrates and products: S-adenosyl-L-methionine + [DNA]-cytosine -> S-adenosyl-L-homocysteine + [DNA]-N4-methylcytosine
Names used: this is a large group of enzymes most of which, with enzymes of similar specificity listed as EC 3.1.21.3, 4 or 5, form so-called "restriction-modification systems". A complete listing of all these enzymes has been produced by R.J. Roberts, this list is updated annually

Malygin, E.G.; Zinoviev, V.V.; Evdokimov, A.A.; Lindstrom, W.M., Jr.; Reich, N.O.; Hattman, S. DNA-(cytosine-N4)- and (adenine-N6)-methyltransferases have different kinetic mechanisms but the same reaction route: a comparison of M.BamHI and T4 Dam (2003), J. Biol. Chem., 20, 1-31.
Organisms: Bacillus amyloliquefaciens
Reaction and mechanism: S-adenosyl-L-methionine + DNA cytosine = S-adenosyl-L-homocysteine + DNA N4-methylcytosine (the product inhibition pattern consistent with a steady-state random bi-bi mechanism in which the dominant order of substrate binding and product release: S-adenosyl-L-methionine, methylated DNA, DNAMe, S-adenosyl-L-homocysteine)
Substrates and products: S-adenosyl-L-methionine + [DNA]-cytosine -> S-adenosyl-L-homocysteine + [DNA]-N4-methylcytosine (20-mer oligodeoxynucleotide duplex containing the palindromic recognition site GGATCC. The enzyme catalyzes methyl group transfer to the internal cytosine residue in the palindromic recognition site GGATCC. The enzyme transfers the methyl group to the exocyclic NH2-group without formation of a transient covalent bond)
Inhibitors (-): no apparent substrate inhibition at concentrations 100fold higher than the Km for DNA and 20fold higher than Km for S-adenosyl-L-methionine; S-adenosyl-L-homocysteine (competitive with regard to S-adenosylmethionine and non-competitive with respect to unmethylated 20-mer duplex)
Names used: BamHI [cytosine-N4] MTase

O'Gara, M.; Adams, G.M.; Gong, W.; Kobayashi, R.; Blumenthal, R.M.; Cheng, X. Expression, purification, mass spectrometry, crystallization and multiwavelength anomalous diffraction of selenomethionyl PvuII DNA methyltransferase (cytosine-N4-specific) (1997), Eur. J. Biochem., 247, 1009-1018.
Organisms: Proteus vulgaris
Protein: enzyme M.PvuII
Substrates and products: S-adenosyl-L-methionine + [DNA]-cytosine -> S-adenosyl-L-homocysteine + [DNA]-N4-methylcytosine
Subunits: x * 36847, MALDI-TOF mass spectrometry
Molecular weight: 36847 Da (x * 36847, MALDI-TOF mass spectrometry)
Crystal structure: native and selenomethionyl M.PvuII crystallized separately as binary complexs of the methyl donor S-adenosyl-L-methionine in the monoclinic space group P2. Hanging-drop vapor-diffusion technique
Cloning: overexpression in Escherichia coli DH10B
Purification: native and selenomethionyl M.PvuII
Names used: M.PvuII

Zinoviev, V.V.; Evdokimov, A.A.; Malygin, E.G. DNA-(N4-Cytosine)-methyltransferase from Bacillus amyloliquefaciens: mechanism of action derived from steady-state kinetics (2003), Mol. Biol. (Mosk.), 37, 116-124.
Organisms: Bacillus amyloliquefaciens
Reaction and mechanism: S-adenosyl-L-methionine + DNA cytosine = S-adenosyl-L-homocysteine + DNA N4-methylcytosine (the product inhibition pattern consistent with a steady-state random bi-bi mechanism in which the dominant order of substrate binding and product release: S-adenosyl-L-methionine, methylated DNA, DNAMe, S-adenosyl-L-homocysteine)
Substrates and products: S-adenosyl-L-methionine + [DNA]-cytosine -> S-adenosyl-L-homocysteine + [DNA]-N4-methylcytosine
Inhibitors (-): no substrate inhibition even at concentrations many times higher than the Km-values
Names used: BamHI [cytosine-N4] MTase

Lindstrom, W.M., Jr.; Malygin, E.G.; Ovechkina, L.G.; Zinoviev, V.V.; Reich, N.O. Functional analysis of BamHI DNA cytosine-N4 methyltransferase (2003), J. Mol. Biol., 325, 711-720.
Organisms: Bacillus amyloliquefaciens
Substrates and products: S-adenosyl-L-methionine + 5'-GTGAAAT*GGATCC*TAAACTG-3'/3'-CACTTTA*CCTAGG*ATTTGAC-5' -> ?; S-adenosyl-L-methionine + [DNA]-cytosine -> S-adenosyl-L-homocysteine + [DNA]-N4-methylcytosine (5'-GTGAAAT*GGATCC*TAAACTG-3'/3'-CACTTTA*CCTAGG*ATTTGAC-5'. The target base is the internal cytosine in the recognition sequence)
KM: 0.000196 mM for 5'-GTGAAAT*GGATCC*TAAACTG-3'/3'-CACTTTA*CCTAGG*ATTTGAC-5'; 0.00122 mM for S-adenosyl-L-methionine
Names used: BamHI [cytosine-N4] MTase

Adams, G.M.; Blumenthal, R.M. The PvuII DNA (cytosine-N4)-methyltransferase comprises two trypsin-defined domains, each of which binds a molecule of S-adenosyl-L-methionine (1997), Biochemistry, 36, 8284-8292.
Organisms: Proteus vulgaris
Protein: enzyme M.PvuII
Substrates and products: S-adenosyl-L-methionine + [DNA]-cytosine -> S-adenosyl-L-homocysteine + [DNA]-N4-methylcytosine (the enzyme generates N4-methylcytosine in duplex 5'-CAGCTG-3' DNA. PvuII methyltransferase is catalytically competent with one and with two bound molecules of S-adenosyl-L-methionine)
Names used: M.PvuII

Bujnicki, J.M.; Radlinska, M. Molecular evolution of DNA-(cytosine-N4) methyltransferases: evidence for their polyphyletic origin (1999), Nucleic Acids Res., 27, 4501-4509.
Organisms: Bacillus amyloliquefaciens, Bacillus amyloliquefaciens H, Bacillus subtilis, Cenarchaeum symbiosum, Cenarchaeum symbiosum A, Cenarchaeum symbiosum B, Citrobacter freundii, Citrobacter freundii 4111, Citrobacter freundii RFL9, Curtobacterium albidum, Geobacillus stearothermophilus, Geobacillus stearothermophilus JN2091, Gordonia rubripertincta, Halobacterium phage phiH, Helicobacter pylori, Kocuria varians, Kocuria varians RFL19, Lactobacillus phage phig1e, Methanocaldococcus jannaschii, Methanothermobacter thermautotrophicus, Methanothermobacter thermautotrophicus Z-250, Methanothermobacter wolfeii, Neisseria gonorrhoeae, Neisseria gonorrhoeae ME11, Proteus hauseri, Pseudomonas alcaligenes, Pseudomonas alcaligenes NCIB 986, Pyrococcus horikoshii, Pyrococcus horikoshii OT-3, Pyrococcus sp., Saccharopolyspora sp., Salmonella enterica subsp. enterica serovar Typhi, Salmonella enterica subsp. enterica serovar Typhi CT18, Serratia marcescens, Streptomyces caespitosus, Streptomyces fimbriatus, Trichormus variabilis, Xanthomonas campestris pv. cyanopsidis, Xanthomonas citri pv. malvacearum
Protein: bamHIIM (P18051), bamHIM (P23941) (bamHIIM (P18051): encoded in the H prophage H2) [Bacillus amyloliquefaciens]; bamHIM (P23941) [Bacillus amyloliquefaciens H]; bglIM (O68556), bglIIM (Q45489) (bglIM (O68556): enzyme M.BglI; bglIIM (Q45489): enzyme M.BglII from plasmid pTsp45s enzyme) [Bacillus subtilis]; O74074 (with enzyme M.CsyAIP; O74074: with enzyme M.CsyBIP) [Cenarchaeum symbiosum]; with enzyme M.CsyAIP [Cenarchaeum symbiosum A]; O74074 (with enzyme M.CsyBIP) [Cenarchaeum symbiosum B]; cfr9IM (P14243), cfrBIM (Q04845) (cfrBIM (Q04845): plasmid pZE8) [Citrobacter freundii]; cfrBIM (Q04845) (plasmid pZE8) [Citrobacter freundii 4111]; cfr9IM (P14243) [Citrobacter freundii RFL9]; P71101 (enzyme M.BalI) [Curtobacterium albidum]; bsoBIM (P70986) (enzyme M.BsoBI) [Geobacillus stearothermophilus, Geobacillus stearothermophilus JN2091]; O85488 (enzyme M.NcoI) [Gordonia rubripertincta]; dcm5a (Q38204) (enzyme M.PhiHII) [Halobacterium phage phiH]; Q9ZLF1 (with the enzyme M.HpyAXIIBP; with the enzyme M.HpyAIIP; with enzyme M.Hpy99ORF244P; with enzyme M.Hpy99ORF248P; Q9ZLF1: with enzyme M.Hpy99ORF629P) [Helicobacter pylori]; mvaIM (P14244) (enzyme MvaI) [Kocuria varians, Kocuria varians RFL19]; enzyme M.PhiGIP [Lactobacillus phage phig1e]; enzyme M.MjaIP; enzyme M.MjaV [Methanocaldococcus jannaschii]; mthZIM (P29568) (enzyme M.MthZI) [Methanothermobacter thermautotrophicus, Methanothermobacter thermautotrophicus Z-250]; mwoIM (O59647) (enzyme M.MwoI) [Methanothermobacter wolfeii]; Q9AKV2 (enzyme M.NgoMXV) [Neisseria gonorrhoeae, Neisseria gonorrhoeae ME11]; pvuIIM (P11409) (enzyme M.PvuII) [Proteus hauseri]; enzyme M.Pac25I [Pseudomonas alcaligenes, Pseudomonas alcaligenes NCIB 986]; strain OT3, enzyme M.PhoIIIP [Pyrococcus horikoshii, Pyrococcus horikoshii OT-3]; O93645 (enzyme M.PspGI) [Pyrococcus sp.]; sapIM1 (O52711) (enzymes M.SapIA and M.SapIB) [Saccharopolyspora sp.]; enzyme M.StyCIP [Salmonella enterica subsp. enterica serovar Typhi, Salmonella enterica subsp. enterica serovar Typhi CT18]; smaIM (P14230) (enzyme M.SmaI) [Serratia marcescens]; scaIM (O52692) (enzyme M. ScaI) [Streptomyces caespitosus]; sfiIM (O52513) (enzyme M.SfiI) [Streptomyces fimbriatus]; avaIM (P0A462) (enzyme M.AvaI) [Trichormus variabilis]; xcyIM (P30774) (enzyme M.XcyI) [Xanthomonas campestris pv. cyanopsidis]; enzyme M.XmaI [Xanthomonas citri pv. malvacearum]
Substrates and products: S-adenosyl-L-methionine + [DNA]-cytosine -> S-adenosyl-L-homocysteine + [DNA]-N4-methylcytosine (target sequences) [Helicobacter pylori, Pseudomonas alcaligenes, Methanocaldococcus jannaschii, Salmonella enterica subsp. enterica serovar Typhi, Pyrococcus horikoshii, Xanthomonas citri pv. malvacearum, Trichormus variabilis, Curtobacterium albidum, Bacillus subtilis, Geobacillus stearothermophilus, Cenarchaeum symbiosum, Methanothermobacter thermautotrophicus, Methanothermobacter wolfeii, Gordonia rubripertincta, Neisseria gonorrhoeae, Lactobacillus phage phig1e, Halobacterium phage phiH, Pyrococcus sp., Saccharopolyspora sp., Streptomyces caespitosus, Streptomyces fimbriatus, Serratia marcescens, Xanthomonas campestris pv. cyanopsidis, Bacillus amyloliquefaciens, Citrobacter freundii, Kocuria varians, Proteus hauseri, Methanothermobacter thermautotrophicus Z-250, Neisseria gonorrhoeae ME11, Citrobacter freundii RFL9, Bacillus amyloliquefaciens H, Citrobacter freundii 4111, Geobacillus stearothermophilus JN2091, Kocuria varians RFL19, Cenarchaeum symbiosum B, Cenarchaeum symbiosum A, Pseudomonas alcaligenes NCIB 986, Salmonella enterica subsp. enterica serovar Typhi CT18, Pyrococcus horikoshii OT-3]
Names used: M.AvaI [Trichormus variabilis]; M.BalI [Curtobacterium albidum]; M.BglII [Bacillus subtilis]; M.BsoBI [Curtobacterium albidum, Geobacillus stearothermophilus]; M.CsyAIP [Cenarchaeum symbiosum]; M.CsyBIP [Cenarchaeum symbiosum]; M.Hpy99ORF244P [Helicobacter pylori]; M.Hpy99ORF248P [Helicobacter pylori]; M.Hpy99ORF629P [Helicobacter pylori]; M.HpyAIIP [Helicobacter pylori]; M.HpyAXIIBP [Helicobacter pylori]; M.MjaIP [Methanocaldococcus jannaschii]; M.MjaV [Methanocaldococcus jannaschii]; M.MthZI [Methanothermobacter thermautotrophicus]; M.MwoI [Methanothermobacter wolfeii]; M.NcoI [Gordonia rubripertincta]; M.NgoMXV [Neisseria gonorrhoeae]; M.Pac25I [Pseudomonas alcaligenes]; M.PhiGIP [Lactobacillus phage phig1e]; M.PhiHII [Halobacterium phage phiH]; M.PhoIIIP [Pyrococcus horikoshii]; M.PspGI [Pyrococcus sp.]; M.PvuII [Proteus hauseri]; M.SapIA [Saccharopolyspora sp.]; M.SapIB [Saccharopolyspora sp.]; M.ScaI [Streptomyces caespitosus]; M.SfiI [Streptomyces fimbriatus]; M.SmaI [Serratia marcescens]; M.StyCIP [Salmonella enterica subsp. enterica serovar Typhi]; M.XcyI [Xanthomonas campestris pv. cyanopsidis]; M.XmaI [Xanthomonas citri pv. malvacearum]

Gong, W.; O'Gara, M.; Blumenthal, R.M.; Cheng, X. Structure of pvu II DNA-(cytosine N4) methyltransferase, an example of domain permutation and protein fold assignment (1997), Nucleic Acids Res., 25, 2702-2715.
Organisms: Proteus vulgaris
Protein: enzyme M.PvuII
Substrates and products: S-adenosyl-L-methionine + [DNA]-cytosine -> S-adenosyl-L-homocysteine + [DNA]-N4-methylcytosine (the enzyme catalyzes the transfer of the methyl group from S-adenosyl-L-methionine to the exocyclic aminoN4 nitrogen of the central cytosine in its recognition sequence 5'-CAGCTG-3')
Crystal structure: determination of the structure of PvuII methyltransferase complexed with S-adenosyl-L-methionine by multiwavelength anomalous diffraction using a crystal of the selenomethionine substituted protein
Names used: M.PvuII

Merkiene, E.; Vilkaitis, G.; Klimasauskas, S. A pair of single-strand and double-strand DNA cytosine-N4 methyltransferases from Bacillus centrosporus (1998), Biol. Chem., 379, 569-571.
Organisms: Brevibacillus centrosporus
Protein: M.BcnIA and M.BcnIB
Substrates and products: S-adenosyl-L-methionine + [DNA]-cytosine -> S-adenosyl-L-homocysteine + [DNA]-N4-methylcytosine (M.BcnIA and M.BcnIB act on 5'-CC(C/G)GG-3' sites in double-stranded DNA. M.BcnIA can also, with a comparable efficiency, modify the specific targets in single-stranded DNA)
Purification: purified from E. coli cells expressing the genes for M.BcnIA and M.BcnIB
Names used: M.BcnIA; M.BcnIB

Jeltsch, A. The cytosine N4-methyltransferase M.PvuII also modifies adenine residues (2001), Biol. Chem., 382, 707-710.
Organisms: Proteus vulgaris
Substrates and products: S-adenosyl-L-methionine + [DNA]-cytosine -> S-adenosyl-L-homocysteine + [DNA]-N4-methylcytosine (the enzyme modifies the second cytosine in CAGCTG sequences, also methylates adenine residues in CAGATG/CAGCTG substrates in which the target cytosine is replaced by adenine in one strand of the recognition sequence)
Names used: M.PvuII

Malygin, E.G.; Ovechkina, L.G.; Zinoviev, V.V.; Lindstrem, U.M.; Reich, N.O. DNA-(N4-cytosine)-methyltransferase from Bacillus amyloliquefaciens: kinetic and substrate-binding properties (2001), Mol. Biol. (Mosk.), 35, 35-44.
Organisms: Bacillus amyloliquefaciens
Substrates and products: S-adenosyl-L-methionine + 5'-CAGTTTAGGATCCATTTCAC-3'/3'-GTCAAATCCTAGGTAAAAGAG-5 -> ?; S-adenosyl-L-methionine + [DNA]-cytosine -> S-adenosyl-L-homocysteine + [DNA]-N4-methylcytosine (20-mer duplex 5'-CAGTTTAGGATCCATTTCAC-3'/3'-GTCAAATCCTAGGTAAAAGAG-5' containing a palindromic recognition site GGATCC)
KM: 0.00035 mM for 5'-CAGTTTAGGATCCATTTCAC-3'/3'-GTCAAATCCTAGGTAAAAGAG-5'; 0.0016 mM for S-adenosyl-L-methionine
Subunits: enzyme in a free state exists as a dimer. Introduction of substoichiometric amounts of DNA into the reaction mixture results in pronounced multimerization of the enzyme. However, addition of SAM in saturating concentration at an excess of the oligonucleotide duplex over BamHI Mtase converts most of the enzyme into a monomeric state

Zinoviev, V.V.; Yakishchik, S.I.; Evdokimov, A.A.; Malygin, E.G.; Hattman, S. Symmetry elements in DNA structure important for recognition/methylation by DNA [amino]-methyltransferases (2004), Nucleic Acids Res., 32, 3930-3934.
Organisms: Bacillus amyloliquefaciens
Substrates and products: integrity of ATCC sequence is critical; S-adenosyl-L-methionine + [DNA]-cytosine -> S-adenosyl-L-homocysteine + [DNA]-N4-methylcytosine
KM: Km-values for several oligonucleotides
kcat: Kcat-values for several oligonucleotides

Yu, Y.J.; Yang, M.T. A novel restriction-modification system from Xanthomonas campestris pv. vesicatoria encodes a m4C-methyltransferase and a nonfunctional restriction endonuclease (2007), FEMS Microbiol. Lett., 272, 83-90.
Organisms: Xanthomonas campestris
Protein: Q3BWM2 (pv. vesicatoria, strains Xcv7-1, Xv2 and Xv64 and ATCC 35937 strain)
Substrates and products: S-adenosyl-L-methionine + [DNA]-cytosine -> S-adenosyl-L-homocysteine + [DNA]-N4-methylcytosine (methylation of second cytosine of 5'-CCCGGG-3' recognition sequence)
Specific activity: genetic organization of novel restriction-modification (R-M) system, tail-to-tail gene orientation with 12 base pairs overlapping, protection and activity assays, classified as member of beta-class of m4C-methyltransferases, predicted amino acid sequence reveals 41.9% identity with SmaI, no SmaI-like restriction activity in cell extracts of the Xcv7-1 strain
Source tissue: cell culture
Molecular weight: 18300 Da (truncated protein predicted due to translation termination codon in the open reading frame); 337000 Da (299-amino acid protein, predicted by sequence)
Cloning: obtained from genomic library, amplified in Escherichia coli XL1-Blue, strain ER2566 for expression of the M.XveII carrying a C-terminal His6-tag
Purification: gel filtration, recombinant protein for in vitro methyltransferase activity assay
Names used: M.XveII protein

Carpenter, M.A.; Bhagwat, A.S. DNA base flipping by both members of the PspGI restriction-modification system (2008), Nucleic Acids Res., 36, 5417-5425.
Organisms: Pyrococcus sp. GI-H
Natural substrates and products: S-adenosyl-L-methionine + [DNA]-cytosine -> S-adenosyl-L-homocysteine + [DNA]-N4-methylcytosine
Substrates and products: S-adenosyl-L-methionine + [DNA]-cytosine -> S-adenosyl-L-homocysteine + [DNA]-N4-methylcytosine (substrate is methylated plasmid DNA. M.PspGI is a type IIP methyltransferase and enhances fluorescence of 2-aminopurine in DNA if it replaces the second C in the sequence)
Cofactors: S-adenosyl-L-methionine
Metals and ions: Ca2+ (stimulates); Mg2+ (stimulates); the enzyme's catalytic activity is strongly stimulated by addition of Ca2+ or Mg2+, but not by Mn2+, Co2+ or Cd2+, however, divalent metal ions are not required for its base-flipping activity
Activators (+): the enzyme's catalytic activity is strongly stimulated by addition of Ca2+ or Mg2+, but not by Mn2+, Co2+ or Cd2+
Subunits: x * 50355, sequence calculation, x * 50000, recombinant enzyme, SDS-PAGE
Molecular weight: 50000 Da (x * 50355, sequence calculation, x * 50000, recombinant enzyme, SDS-PAGE); 50355 Da (x * 50355, sequence calculation, x * 50000, recombinant enzyme, SDS-PAGE)
pH optimum: 7.9 (assay at)
Temperature optimum: 70 °C (assay at)
Cloning: recombinant expression of wild-type enzyme in Escherichia coli
Purification: recombinant wild-type enzyme from Escherichia coli by adsorption chromatography and dialysis to homogeneity
Names used: M.PspGI; N4-cytosine MTase

Furmanek-Blaszk, B.; Boratynski, R.; Zolcinska, N.; Sektas, M. M1.Mboll and M2.Mboll type IIS methyltransferases: different specificities, the same target (2009), Microbiology, 155, 1111-1121.
Organisms: Moraxella bovis, Moraxella cuniculi
Protein: strain ATCC 10900, gene mboIIR [Moraxella bovis]; strain ATCC 14688, gene ncuIM2 [Moraxella cuniculi]
Natural substrates and products: S-adenosyl-L-methionine + [DNA]-cytosine -> S-adenosyl-L-homocysteine + [DNA]-N4-methylcytosine [Moraxella bovis, Moraxella cuniculi]
Substrates and products: S-adenosyl-L-methionine + [DNA]-cytosine -> S-adenosyl-L-homocysteine + [DNA]-N4-methylcytosine (substrate is pNH20 plasmid DNA. M2.MboII modifies the internal cytosine in the recognition sequence 39-CTTCT-59, yielding N4-methylcytosine, and moreover is able to methylate double- and single-stranded DNA, single-stranded DNA is preferred. Determination and analysis of the methylation pattern of M2.MboII, overview) [Moraxella bovis]; S-adenosyl-L-methionine + [DNA]-cytosine -> S-adenosyl-L-homocysteine + [DNA]-N4-methylcytosine (substrate is pNH20 plasmid DNA. M2.NcuI modifies the internal cytosine in the recognition sequence yielding N4-methylcytosine, and moreover is able to methylate double- and single-stranded DNA, single-stranded DNA is preferred. Determination of the methylation position, overview) [Moraxella cuniculi]
Cofactors: S-adenosyl-L-methionine [Moraxella bovis, Moraxella cuniculi]
Inhibitors (-): Ca2+ [Moraxella bovis]; Ca2+ (slight inhibition) [Moraxella cuniculi]; Mg2+ [Moraxella bovis]; Mg2+ (slight inhibition) [Moraxella cuniculi]; Mn2+ [Moraxella bovis]; Mn2+ (strong inhibition) [Moraxella cuniculi]; Zn2+ [Moraxella bovis]; Zn2+ (strong inhibition) [Moraxella cuniculi]
IC50: 0.4 mM for Mn2+ (pH 7.0, 37°C, recombinant enzyme) [Moraxella bovis]; 0.4 mM for Zn2+ (pH 7.0, 37°C, recombinant enzyme) [Moraxella bovis]; 4 mM for Ca2+ (pH 7.0, 37°C, recombinant enzyme) [Moraxella bovis]; 5 mM for Mg2+ (pH 7.0, 37°C, recombinant enzyme) [Moraxella bovis]
Specific activity: 3200 µmol/min/mg (purified recombinant enzyme) [Moraxella bovis, Moraxella cuniculi]
Function: metabolism (the enzyme is part of the MboII restriction-modification, R-M, system of Moraxella bovis strain ATCC 10900 consisting of a restriction endonuclease gene and two methyltransferase genes) [Moraxella bovis]; metabolism (the enzyme is part of the Ncul restriction-modification, R-M, system consisting of a restriction endonuclease gene and two methyltransferase genes) [Moraxella cuniculi]
Subunits: monomer (1 * 30000, about, recombinant enzyme, 1 * 32676, sequence calculation) [Moraxella cuniculi]; monomer (1 * 30000, about, recombinant enzyme, SDS-PAGE, 1 * 32111, sequence calculation) [Moraxella bovis]
Molecular weight: 30000 Da (1 * 30000, about, recombinant enzyme, 1 * 32676, sequence calculation) [Moraxella cuniculi]; 30000 Da (1 * 30000, about, recombinant enzyme, SDS-PAGE, 1 * 32111, sequence calculation) [Moraxella bovis]; 32111 Da (1 * 30000, about, recombinant enzyme, SDS-PAGE, 1 * 32111, sequence calculation) [Moraxella bovis]; 32676 Da (1 * 30000, about, recombinant enzyme, 1 * 32676, sequence calculation) [Moraxella cuniculi]
pH optimum: 7-8 [Moraxella bovis]; 7 (assay at) [Moraxella cuniculi]
Temperature optimum: 37 °C (assay at) [Moraxella bovis, Moraxella cuniculi]
Cloning: gene mboIIR, DNA and amino acid sequence determination and analysis, overexpression in Escherichia coli using the constitutive promoter, PtetA [Moraxella bovis]; gene ncuIM2, DNA and amino acid sequence determination and analysis, expression in Escherichia coli [Moraxella cuniculi]
Purification: recombinant M2.MboII 3.6fold to electrophoretic homogeneity using a four-step chromatographic procedure, involving adsorption and hydroxylapatite chromatography followed by hydroophobic interaction and heparin affinity chromatography, from Escherichia coli [Moraxella bovis]; recombinant M2.NcuI 3.6fold to electrophoretic homogeneity using a four-step chromatographic procedure, involving adsorption and hydroxylapatite chromatography followed by hydrophobic interaction and heparin affinity chromatography, from Escherichia coli [Moraxella cuniculi]
Names used: M2.MboII [Moraxella bovis]; M2.NcuI [Moraxella cuniculi]

Aranda, J.; Roca, M.; Lopez-Canut, V.; Tunon, I. Theoretical study of the catalytic mechanism of DNA-(N4-cytosine)-methyltransferase from the bacterium Proteus vulgaris (2010), J. Phys. Chem. B, 114, 8467-8473.
Organisms: Proteus vulgaris
Substrates and products: S-adenosyl-L-methionine + [DNA]-cytosine -> S-adenosyl-L-homocysteine + [DNA]-N4-methylcytosine
Names used: DNA-(N4-cytosine)-methyltransferase; M.PvuII

Clark, T.A.; Murray, I.A.; Morgan, R.D.; Kislyuk, A.O.; Spittle, K.E.; Boitano, M.; Fomenkov, A.; Roberts, R.J.; Korlach, J. Characterization of DNA methyltransferase specificities using single-molecule, real-time DNA sequencing (2012), Nucleic Acids Res., 40, e29.
Organisms: Acetobacter aceti, Cereibacter sphaeroides, Geobacillus stearothermophilus, uncultured bacterium
Substrates and products: S-adenosyl-L-methionine + [DNA]-cytosine -> S-adenosyl-L-homocysteine + [DNA]-N4-methylcytosine [Geobacillus stearothermophilus, Cereibacter sphaeroides, Acetobacter aceti, uncultured bacterium]
Cloning: expressed in Escherichia coli ER2796 cells [Geobacillus stearothermophilus, Cereibacter sphaeroides, Acetobacter aceti, uncultured bacterium]
Names used: M.AatII [Acetobacter aceti]; M.BstNI [Geobacillus stearothermophilus]; M.EsaBC1I [uncultured bacterium]; M.EsaBC2I [uncultured bacterium]; M.EsaLHCI [uncultured bacterium]; M.RsaI [Cereibacter sphaeroides]; m4C-MTase [Geobacillus stearothermophilus, Cereibacter sphaeroides, Acetobacter aceti, uncultured bacterium]

Grogan, D.W. Cytosine methylation by the SuaI restriction-modification system: implications for genetic fidelity in a hyperthermophilic archaeon (2003), J. Bacteriol., 185, 4657-4661.
Organisms: Sulfolobus acidocaldarius, Sulfolobus acidocaldarius DG185
Natural substrates and products: S-adenosyl-L-methionine + [DNA]-cytosine -> S-adenosyl-L-homocysteine + [DNA]-N4-methylcytosine (the SuaI restriction-modification system uses N4 methylation of the inner C of the recognition sequence GGCC in genomic DNA of Sulfolobus acidocaldarius to protect the recognition sequence from cleavage. SuaI is the only restriction-modification system detected in SUlfolobus acidocaldarius and the N4 methylation of the inner C in the recognition site is necessary and sufficient to protect against it) [Sulfolobus acidocaldarius, Sulfolobus acidocaldarius DG185]
Substrates and products: S-adenosyl-L-methionine + [DNA]-cytosine -> S-adenosyl-L-homocysteine + [DNA]-N4-methylcytosine (the SuaI restriction-modification system uses N4 methylation of the inner C of the recognition sequence GGCC in genomic DNA of Sulfolobus acidocaldarius to protect the recognition sequence from cleavage) [Sulfolobus acidocaldarius, Sulfolobus acidocaldarius DG185]
Names used: SuaI [Sulfolobus acidocaldarius]

Aranda, J.; Roca, M.; Tunon, I. Substrate promiscuity in DNA methyltransferase M.PvuII. A mechanistic insight (2012), Org. Biomol. Chem., 10, 5395-5400.
Organisms: Proteus vulgaris
Natural substrates and products: the enzyme also displays promiscuous activity catalyzing methylation of adenine at the N6 position in DNA; S-adenosyl-L-methionine + DNA cytosine -> S-adenosyl-L-homocysteine + DNA N4-methylcytosine
Names used: M.PvuII; N4-methyltransferase

Furuta, Y.; Namba-Fukuyo, H.; Shibata, T.F.; Nishiyama, T.; Shigenobu, S.; Suzuki, Y.; Sugano, S.; Hasebe, M.; Kobayashi, I. Methylome diversification through changes in DNA methyltransferase sequence specificity (2014), PLoS Genet., 10, e1004272.
Organisms: Helicobacter pylori
Natural substrates and products: S-adenosyl-L-methionine + DNA cytosine -> S-adenosyl-L-homocysteine + DNA N4-methylcytosine
Names used: N4mC MTase

Chung, D.; Farkas, J.; Huddleston, J.R.; Olivar, E.; Westpheling, J. Methylation by a unique alpha-class N4-cytosine methyltransferase is required for DNA transformation of Caldicellulosiruptor bescii DSM6725 (2012), PLoS ONE, 7, e43844.
Organisms: Caldicellulosiruptor bescii, Caldicellulosiruptor bescii DSM 6725
Protein: B9MK94 [Caldicellulosiruptor bescii, Caldicellulosiruptor bescii DSM 6725]
Natural substrates and products: S-adenosyl-L-methionine + DNA cytosine -> S-adenosyl-L-homocysteine + DNA N4-methylcytosine [Caldicellulosiruptor bescii, Caldicellulosiruptor bescii DSM 6725]
Function: metabolism (cytosine N4-methylation is required for DNA transformation) [Caldicellulosiruptor bescii]
Subunits: x * 33000, SDS-PAGE [Caldicellulosiruptor bescii]
Molecular weight: 33000 Da (x * 33000, SDS-PAGE) [Caldicellulosiruptor bescii]
Cloning: expressed in Escherichia coli BL21-CodonPlus(DE3)-RIPL cells [Caldicellulosiruptor bescii]
Purification: Ni-NTA column chromatography [Caldicellulosiruptor bescii]
Names used: M.CbeI [Caldicellulosiruptor bescii]; N4-cytosine methyltransferase [Caldicellulosiruptor bescii]

Gaertner, K.; Klaehn, S.; Watanabe, S.; Mikkat, S.; Scholz, I.; Hess, W.R.; Hagemann, M. Cytosine N4-methylation via M.Ssp6803II is involved in the regulation of transcription, fine-tuning of DNA replication and DNA repair in the cyanobacterium Synechocystis sp. PCC 6803 (2019), Front. Microbiol., 10, 1233 .
Organisms: Synechocystis sp. PCC 6803
Protein: sll0729 (P74637)
Function: physiological function (mutation of gene sll0729 leads to lowered chlorophyll/phycocyanin ratio and slower growth. Prolonged cultivation reveals instability of the initially obtained phenotype and appearance of suppressor mutants. The suppressor strains show smaller cell size, lowered DNA content per cell, and decreased tolerance against UV compared to wild type. Suppressor cells show decreased levels of DNA topoisomerase 4 subunit A)
Names used: modification methylase; sll0729

Li, S.; Cai, J.; Lu, H.; Mao, S.; Dai, S.; Hu, J.; Wang, L.; Hua, X.; Xu, H.; Tian, B.; Zhao, Y.; Hua, Y. N4-Cytosine DNA methylation is involved in the maintenance of genomic stability in Deinococcus radiodurans (2019), Front. Microbiol., 10, 1905 .
Organisms: Deinococcus radiodurans, Deinococcus radiodurans R1
Function: physiological function (enzyme recognizes the motif CCGCGG and methylates the second cytosine residue to give C4mCGCGG. N4-cytosine is the major methylated form in Deinococcus radiodurans. Cells deficient in 4mC modification display higher spontaneous rifampin mutation frequency and enhanced DNA recombination and transformation efficiency. Genes involved in the maintenance of genomic stability are differentially expressed in DraR1 mutant strains) [Deinococcus radiodurans]
Names used: DraR1 [Deinococcus radiodurans]; ORF16000P [Deinococcus radiodurans]

Kumar, S.; Karmakar, B.C.; Nagarajan, D.; Mukhopadhyay, A.K.; Morgan, R.D.; Rao, D.N. N4-cytosine DNA methylation regulates transcription and pathogenesis in Helicobacter pylori (2018), Nucleic Acids Res., 46, 3429-3445 .
Organisms: Helicobacter pylori, Helicobacter pylori 26695
Protein: HP_1368 (O25921) [Helicobacter pylori, Helicobacter pylori 26695]
Function: physiological function (enzyme recognizes the 5'TCTTC3'x02 sequence and methylates the first cytosine residue. A deletion strain displays lower adherence to host gastric adenocarcinoma cells and reduced potential to induce inflammation and apoptosis. The deletion strain exhibits reduced capacity for natural transformation, and a total of 102 genes belonging to virulence, ribosome assembly and cellular components are differentially expressed) [Helicobacter pylori]
Names used: HP_1368 [Helicobacter pylori]